Module M122: methionine biosynthetic process
Bacillus subtilis subsp. subtilis str. 168, Abasy Atlas

Enriched processes: methionine biosynthetic process (GO:0009086, q = 4.6e-02); threonine biosynthetic process (GO:0009088, q = 9.7e-09); L-phenylalanine biosynthetic process (GO:0009094, q = 3.9e-02)
Method: natural decomposition of the regulatory network into locally independent modules

Genes:
- hom: homoserine dehydrogenase
- thrB: homoserine kinase
- thrC: threonine synthase
- yclM: aspartokinase 3
- yszB
